Pathway: UMP biosynthesis via salvage pathway
Organism: Streptococcus pyogenes serotype M28 (strain MGAS6180)

Class: Pyrimidine metabolism

Sub-pathway: UMP from uracil
Step 1 of 1: Uracil phosphoribosyltransferase, gene upp (M28_Spy0316), UniProt Q48V26, EC 2.4.2.9
  UMP + diphosphate = 5-phospho-alpha-D-ribose 1-diphosphate + uracil [RHEA:13017]
  Cofactors: Mg(2+)
  Regulation: Allosterically activated by GTP.
  Function: Catalyzes the conversion of uracil and 5-phospho-alpha-D-ribose 1-diphosphate (PRPP) to UMP and diphosphate.
  Evidence for the pathway: by sequence model
